USP47 (Homo sapiens): relations recorded in Comparative Toxicogenomics Database
This database curates links between chemicals and genes. Its gene-to-gene pairs are inferred by rule, often only because both genes are linked to the same chemical, so the cited papers may not show a direct effect.

USP47 has its expression controlled by FGF2 [PMID 37664457]; NOG [PMID 27188386].
USP47 has its state changed by AQP7 [PMID 11972053, 32406909]; AQP9 [PMID 11972053, 19341753, 32406909]; AS3MT [PMID 28537708, 32406909]; CTSL [PMID 23968587, 32406909]; GSTO1 [PMID 16930657, 32406909]; PNP [PMID 12928150, 19248796, 32406909]; SLCO1B1 [PMID 16479312, 32406909].
USP47 is affected by 2,4,6-tribromophenol [PMID 31675489]; 2,4-dibromophenyl 2,4,6-tribromophenyl ether [PMID 31675489]; 3,3',5,5'-tetrabromobisphenol A [PMID 31675489]; 4,4'-sulfonyldiphenol [PMID 31601247]; Arsenic [PMID 25304211]; FR900359 [PMID 37730182]; Resveratrol [PMID 23557933]; Selenium [PMID 19244175]; Vitamin E [PMID 19244175]; aflatoxin B1 [PMID 27153756, 28458013]; arsenite(3-) [PMID 32406909]; benzo[a]pyrene [PMID 20064835, 26238291, 27901495, 30157460]; benzo[a]pyrene diol epoxide I [PMID 19150397, 26238291]; bisphenol A [PMID 31675489]; butanal [PMID 26079696]; caffeine [PMID 35688186]; cisplatin [PMID 27392435]; cobalt dichloride [PMID 19376846]; copper(II) sulfate [PMID 19549813]; coumarin [PMID 35688186]; cyclosporin A [PMID 20106945, 25562108]; decabromodiphenyl ether [PMID 31675489]; dicrotophos [PMID 28302478]; disodium selenite [PMID 18175754]; dorsomorphin [PMID 27188386].
USP47 is affected by endosulfan [PMID 30090376]; entinostat [PMID 26272509, 27188386]; ivermectin [PMID 32959892]; methylmercury chloride [PMID 28001369]; nickel atom [PMID 24768652, 25583101]; perfluorooctane-1-sulfonic acid [PMID 27153767]; phenylmercury acetate [PMID 26272509, 27188386]; succimer [PMID 26378955]; testosterone enanthate [PMID 17440010]; trichostatin A [PMID 24935251]; valproic acid [PMID 23179753, 24383497, 24935251, 25192806, 25979313, 26272509 and 2 more].
USP47 is in a complex with G3BP1.